AT4G27240 regulon
Arabidopsis thaliana, AGRIS AtRegNet

Regulator gene: zinc finger (C2H2 type) family protein

Targets (2):
- GUT2 (AT1G27440), Exostosin family protein: direct, Taylor-Teeples et al. 2014, PMID 25533953
- PHB (AT2G34710), Homeobox-leucine zipper family protein / lipid-binding START domain-containing protein: direct, Taylor-Teeples et al. 2014, PMID 25533953
